Ubiquitin-conjugating enzyme E2 E1 (UBE2E1, UniProt P51965)

Organism: Homo sapiens
EC: 6.3.2.19

Function:
Accepts ubiquitin from the E1 complex and catalyzes its covalent attachment to other proteins. Catalyzes the covalent attachment of ISG15 to other proteins. Mediates the selective degradation of short-lived and abnormal proteins. In vitro also catalyzes 'Lys-48'-linked polyubiquitination.

Reactions it takes part in:
[Ubiquitin Complex:Ubiquitin-conjugating enzyme E2 E1] => Ubiquitin-conjugating enzyme E2 E1
[Ubiquitin Complex:Ubiquitin-conjugating enzyme E2 E1] => [Protein Substrates:Ubiquitin Complex]

Regulation:
Ubiquitin-conjugating enzyme E2 E1 activates (+) [Ubiquitin-like modifier-activating enzyme 1 (E1):Ubiquitin Complex]
[Ubiquitin-like modifier-activating enzyme 1 (E1):Ubiquitin Complex] activates (+) [Ubiquitin Complex:Ubiquitin-conjugating enzyme E2 E1]
E3 ubiquitin-protein ligase CHIP (E3) activates (+) [Ubiquitin Complex:Ubiquitin-conjugating enzyme E2 E1]
Protein Substrates activates (+) [Ubiquitin Complex:Ubiquitin-conjugating enzyme E2 E1]
[Ubiquitin Complex:Ubiquitin-conjugating enzyme E2 E1] activates (+) [Protein Substrates:Ubiquitin Complex]